Signalling family: BMP signalling
Organism: Mus musculus
Source: CellChatDB v2

Ligand -> receptor pairs (+ joins subunits):
Bmp2 -> Bmpr1a+Acvr2a (secreted signaling; KEGG: mmu04350; PMID 26893264)
Bmp2 -> Bmpr1a+Acvr2b (secreted signaling; KEGG: mmu04350; PMID 26893264)
Bmp2 -> Bmpr1a+Bmpr2 (secreted signaling; KEGG: mmu04350; PMID 26893264)
Bmp2 -> Bmpr1b+Acvr2a (secreted signaling; KEGG: mmu04350; PMID 26893264)
Bmp2 -> Bmpr1b+Acvr2b (secreted signaling; KEGG: mmu04350; PMID 26893264)
Bmp2 -> Bmpr1b+Bmpr2 (secreted signaling; KEGG: mmu04350; PMID 26893264)
Bmp4 -> Bmpr1a+Acvr2a (secreted signaling; KEGG: mmu04350; PMID 26893264)
Bmp4 -> Bmpr1a+Acvr2b (secreted signaling; KEGG: mmu04350; PMID 26893264)
Bmp4 -> Bmpr1a+Bmpr2 (secreted signaling; KEGG: mmu04350; PMID 26893264)
Bmp4 -> Bmpr1b+Acvr2a (secreted signaling; KEGG: mmu04350; PMID 26893264)
Bmp4 -> Bmpr1b+Acvr2b (secreted signaling; KEGG: mmu04350; PMID 26893264)
Bmp4 -> Bmpr1b+Bmpr2 (secreted signaling; KEGG: mmu04350; PMID 26893264)
Gdf5 -> Bmpr1a+Acvr2a (secreted signaling; KEGG: mmu04350; PMID 26893264)
Gdf5 -> Bmpr1a+Acvr2b (secreted signaling; KEGG: mmu04350; PMID 26893264)
Gdf5 -> Bmpr1a+Bmpr2 (secreted signaling; KEGG: mmu04350; PMID 26893264)
Gdf5 -> Bmpr1b+Acvr2a (secreted signaling; KEGG: mmu04350; PMID 26893264)
Gdf5 -> Bmpr1b+Acvr2b (secreted signaling; KEGG: mmu04350; PMID 26893264)
Gdf5 -> Bmpr1b+Bmpr2 (secreted signaling; KEGG: mmu04350; PMID 26893264)
Gdf6 -> Bmpr1a+Acvr2a (secreted signaling; KEGG: mmu04350; PMID 26893264)
Gdf6 -> Bmpr1a+Acvr2b (secreted signaling; KEGG: mmu04350; PMID 26893264)
Gdf6 -> Bmpr1a+Bmpr2 (secreted signaling; KEGG: mmu04350; PMID 26893264)
Gdf6 -> Bmpr1b+Acvr2a (secreted signaling; KEGG: mmu04350; PMID 26893264)
Gdf6 -> Bmpr1b+Acvr2b (secreted signaling; KEGG: mmu04350; PMID 26893264)
Gdf6 -> Bmpr1b+Bmpr2 (secreted signaling; KEGG: mmu04350; PMID 26893264)
Gdf7 -> Bmpr1a+Acvr2a (secreted signaling; KEGG: mmu04350; PMID 26893264)
Gdf7 -> Bmpr1a+Acvr2b (secreted signaling; KEGG: mmu04350; PMID 26893264)
Gdf7 -> Bmpr1a+Bmpr2 (secreted signaling; KEGG: mmu04350; PMID 26893264)
Gdf7 -> Bmpr1b+Acvr2a (secreted signaling; KEGG: mmu04350; PMID 26893264)
Gdf7 -> Bmpr1b+Acvr2b (secreted signaling; KEGG: mmu04350; PMID 26893264)
Gdf7 -> Bmpr1b+Bmpr2 (secreted signaling; KEGG: mmu04350; PMID 26893264)
Bmp15 -> Bmpr1b+Bmpr2 (secreted signaling; KEGG: mmu04350; PMID 26893264)
Bmp5 -> Acvr1+Acvr2a (secreted signaling; KEGG: mmu04350; PMID 26893264)
Bmp5 -> Acvr1+Acvr2b (secreted signaling; KEGG: mmu04350; PMID 26893264)
Bmp5 -> Acvr1+Bmpr2 (secreted signaling; KEGG: mmu04350; PMID 26893264)
Bmp5 -> Bmpr1a+Acvr2a (secreted signaling; KEGG: mmu04350; PMID 26893264)
Bmp5 -> Bmpr1a+Acvr2b (secreted signaling; KEGG: mmu04350; PMID 26893264)
Bmp5 -> Bmpr1a+Bmpr2 (secreted signaling; KEGG: mmu04350; PMID 26893264)
Bmp5 -> Bmpr1b+Acvr2a (secreted signaling; KEGG: mmu04350; PMID 26893264)
Bmp5 -> Bmpr1b+Acvr2b (secreted signaling; KEGG: mmu04350; PMID 26893264)
Bmp5 -> Bmpr1b+Bmpr2 (secreted signaling; KEGG: mmu04350; PMID 26893264)
Bmp6 -> Acvr1+Acvr2a (secreted signaling; KEGG: mmu04350; PMID 26893264)
Bmp6 -> Acvr1+Acvr2b (secreted signaling; KEGG: mmu04350; PMID 26893264)
Bmp6 -> Acvr1+Bmpr2 (secreted signaling; KEGG: mmu04350; PMID 26893264)
Bmp6 -> Bmpr1a+Acvr2a (secreted signaling; KEGG: mmu04350; PMID 26893264)
Bmp6 -> Bmpr1a+Acvr2b (secreted signaling; KEGG: mmu04350; PMID 26893264)
Bmp6 -> Bmpr1a+Bmpr2 (secreted signaling; KEGG: mmu04350; PMID 26893264)
Bmp6 -> Bmpr1b+Acvr2a (secreted signaling; KEGG: mmu04350; PMID 26893264)
Bmp6 -> Bmpr1b+Acvr2b (secreted signaling; KEGG: mmu04350; PMID 26893264)
Bmp6 -> Bmpr1b+Bmpr2 (secreted signaling; KEGG: mmu04350; PMID 26893264)
Bmp7 -> Acvr1+Acvr2a (secreted signaling; KEGG: mmu04350; PMID 26893264)
Bmp7 -> Acvr1+Acvr2b (secreted signaling; KEGG: mmu04350; PMID 26893264)
Bmp7 -> Acvr1+Bmpr2 (secreted signaling; KEGG: mmu04350; PMID 26893264)
Bmp7 -> Bmpr1a+Acvr2a (secreted signaling; KEGG: mmu04350; PMID 26893264)
Bmp7 -> Bmpr1a+Acvr2b (secreted signaling; KEGG: mmu04350; PMID 26893264)
Bmp7 -> Bmpr1a+Bmpr2 (secreted signaling; KEGG: mmu04350; PMID 26893264)
Bmp7 -> Bmpr1b+Acvr2a (secreted signaling; KEGG: mmu04350; PMID 26893264)
Bmp7 -> Bmpr1b+Acvr2b (secreted signaling; KEGG: mmu04350; PMID 26893264)
Bmp7 -> Bmpr1b+Bmpr2 (secreted signaling; KEGG: mmu04350; PMID 26893264)
Bmp8a -> Acvr1+Acvr2a (secreted signaling; KEGG: mmu04350; PMID 26893264)
Bmp8a -> Acvr1+Acvr2b (secreted signaling; KEGG: mmu04350; PMID 26893264)
Bmp8a -> Acvr1+Bmpr2 (secreted signaling; KEGG: mmu04350; PMID 26893264)
Bmp8a -> Bmpr1a+Acvr2a (secreted signaling; KEGG: mmu04350; PMID 26893264)
Bmp8a -> Bmpr1a+Acvr2b (secreted signaling; KEGG: mmu04350; PMID 26893264)
Bmp8a -> Bmpr1a+Bmpr2 (secreted signaling; KEGG: mmu04350; PMID 26893264)
Bmp8a -> Bmpr1b+Acvr2a (secreted signaling; KEGG: mmu04350; PMID 26893264)
Bmp8a -> Bmpr1b+Acvr2b (secreted signaling; KEGG: mmu04350; PMID 26893264)
Bmp8a -> Bmpr1b+Bmpr2 (secreted signaling; KEGG: mmu04350; PMID 26893264)
Bmp8b -> Acvr1+Acvr2a (secreted signaling; KEGG: mmu04350; PMID 26893264)
Bmp8b -> Acvr1+Acvr2b (secreted signaling; KEGG: mmu04350; PMID 26893264)
Bmp8b -> Acvr1+Bmpr2 (secreted signaling; KEGG: mmu04350; PMID 26893264)
Bmp8b -> Bmpr1a+Acvr2a (secreted signaling; KEGG: mmu04350; PMID 26893264)
Bmp8b -> Bmpr1a+Acvr2b (secreted signaling; KEGG: mmu04350; PMID 26893264)
Bmp8b -> Bmpr1a+Bmpr2 (secreted signaling; KEGG: mmu04350; PMID 26893264)
Bmp8b -> Bmpr1b+Acvr2a (secreted signaling; KEGG: mmu04350; PMID 26893264)
Bmp8b -> Bmpr1b+Acvr2b (secreted signaling; KEGG: mmu04350; PMID 26893264)
Bmp8b -> Bmpr1b+Bmpr2 (secreted signaling; KEGG: mmu04350; PMID 26893264)

Soluble antagonists: Bmp3, Chrd, Grem1, Grem2, Lefty1, Lefty2, Nbl1, Nog
Co-inhibitory receptors: Bambi
Ligand-side genes: Bmp15 (Bone morphogenetic protein 15); Bmp2 (Bone morphogenetic protein 2); Bmp4 (Bone morphogenetic protein 4); Bmp5 (Bone morphogenetic protein 5); Bmp6 (Bone morphogenetic protein 6); Bmp7 (Bone morphogenetic protein 7); Bmp8a (Bone morphogenetic protein 8A); Bmp8b (Bone morphogenetic protein 8B); Gdf5 (Growth/differentiation factor 5); Gdf6 (Growth/differentiation factor 6); Gdf7 (Growth/differentiation factor 7)
Receptor genes: Acvr1 (Activin receptor type-1); Acvr2a (Activin receptor type-2A); Acvr2b (Activin receptor type-2B); Bmpr1a (Bone morphogenetic protein receptor type-1A); Bmpr1b (Bone morphogenetic protein receptor type-1B); Bmpr2 (Bone morphogenetic protein receptor type-2)